MNXR129581: aryl-alcohol oxidase

Reaction: (E)-cinnamaldehyde + H2O2 = cinnamyl alcohol + O2
Mass and charge balanced.
Compounds:
- (E)-cinnamaldehyde (MNXM1364446; chebi:16731), C9H8O, charge 0, SMILES O=C/C=C/C1=CC=CC=C1
- H2O2 (MNXM732620; chebi:16240), H2O2, charge 0, SMILES [H]OO[H]
- cinnamyl alcohol (MNXM1371657; chebi:17177), C9H10O, charge 0, SMILES OCC=CC1=CC=CC=C1
- O2 (MNXM735438; chebi:15379), O2, charge 0, SMILES O=O
EC numbers: 1.1.3.7 (aryl-alcohol oxidase)

The same reaction in each source database:
- SABIO-RK 10277: O2 + Cinnamyl alcohol = H2O2 + Cinnamaldehyde
